MNXR205319: reaction in the MetaNetX namespace

Reaction: 3,7,24Thca Coenzyme A = 3alpha,7alpha,24-Trihydroxy-5beta-cholestanoyl-CoA
Mass and charge balanced.
Compounds:
- 3,7,24Thca Coenzyme A (MNXM1581424; vmhM:M00743), C48H80N7O20P3S, charge 0, SMILES CC(C(=O)SCCNC(=O)CCNC(=O)[C@H](O)C(C)(C)COP(=O)(O)OP(=O)(O)OC[C@H]1O[C@@H](N2C=NC3=C2N=CN=C3N)[C@H](O)[C@@H]1OP(=O)(O)O)C(O)CC[C@@H](C)[C@H]1CC[C@H]2[C@@H]3[C@H](O)C[C@@H]4C[C@H](O)CC[C@]4(C)[C@H]3CC[C@]12C
- 3alpha,7alpha,24-Trihydroxy-5beta-cholestanoyl-CoA (MNXM1583102; vmhM:thcholoylcoa), C48H80N7O20P3S, charge 0, SMILES CC(C(=O)SCCNC(=O)CCNC(=O)[C@H](O)C(C)(C)COP(=O)(O)OP(=O)(O)OC[C@H]1O[C@@H](N2C=NC3=C2N=CN=C3N)[C@H](O)[C@@H]1OP(=O)(O)O)C(O)CC[C@@H](C)[C@H]1CC[C@H]2[C@@H]3[C@H](O)C[C@@H]4C[C@H](O)CC[C@]4(C)[C@H]3CC[C@]12C

The same reaction in each source database:
- VMH HMR_1761: 3,7,24Thca Coenzyme A => 3alpha,7alpha,24-Trihydroxy-5beta-cholestanoyl-CoA
